Candidate Homo sapiens genes, from OCR of the figure and alias matching: ACE, TRAF2, TRADD, TRAF3, TRAF1, FADD

Caption: Membrane-bound TNF (mTNF) is processed by the metalloproteinase TACE/ADAM-17 to the soluble form (sTNF). sTNF-α or mTNF-α may bind the transmembrane TNFR1 receptor, causing a conformational change that releases the inhibitory SODD protein. Binding results in the recruitment of several facors including TRADD, RIP1, TRAF2, and cIAP 1 and 2 resulting in formation of Complex I that signals through either the NF-κB or MAPK pathways to activate p65 or AP1, respectively. Complex I signaling results in transcription of inflammatory (chemokines, cytokines) and matrix catabolic genes (MMPs, ADAMTSs) as well as pro-survival genes (cIAP1 and 2, cFLIP, TRAF1, TRAF2). Alternatively, mTNF-α may activate the TNFR2 receptor to form a similar complex and downstream signaling cascade. In some instance, TNFR1 bound to sTNF-α may be internalized initiating Complex II or DISC formation that leads to cleavage of procaspase 8 and finally cell apoptosis.Abbreviations: TNF-α, tumor necrosis factor α ; TACE, TNF-α converting enzyme; ADAM-17, a disintegrin and metalloproteinase domain containing protein 17; TNFR1, TNF receptor 1; SODD, silencer of death domains; TNFR2, TNF receptor 2; TRADD, TNFR1-assoicated death domain protein; RIP1, receptor-interacting protein 1; TRAF2, TNF-receptor-associated factor 2; cIAP, baculoviral IAP repeat containing; DISC, death-inducing signaling complex; NF-κB, nuclear factor κB; MAPK, mitogen-activated protein kinase; DD, death domain.
Paper: Disc in Flames: Roles of TNF-α and IL-1β in Intervertebral Disc Degeneration. Zariel I. Johnson, et al. Eur Cell Mater. ;30:104-117. PMC4751407, Figure 1
Pathway figure: Disc in Flames: Roles of TNFA and IL-1B in Intervertebral Disc Degeneration
